N-Nitrosopyrrolidine
KEGG compound C19285

[Properties]
Formula: C4H8N2O
Exact mass: 100.0637
Mol weight: 100.1191

[Cross-references]
CAS: 930-55-2
PubChem: 124489957
ChEBI: 82362
